Left side:
- 1-hexadecanoyl-2-(9Z-octadecenoyl)-sn-glycero-3-phosphoethanolamine [1-hexadecanoyl-2-(9Z-octadecenoyl)-sn-glycero-3-phosphoethanolamine zwitterion]: CHEBI:73007; formula C39H76NO8P, charge 0; SMILES CCCCCCCC/C=C\CCCCCCCC(=O)O[C@H](COC(=O)CCCCCCCCCCCCCCC)COP(=O)([O-])OCC[NH3+]
- N-(acetyl)-sphing-4-enine [N-acetylsphingosine]: CHEBI:46979; formula C20H39NO3, charge 0; SMILES CCCCCCCCCCCCC/C=C/[C@@H](O)[C@H](CO)NC(C)=O
Right side:
- 2-(9Z-octadecenoyl)-sn-glycero-3-phosphoethanolamine [2-oleoyl-sn-glycero-3-phosphoethanolamine zwitterion]: CHEBI:76088; formula C23H46NO7P, charge 0; SMILES CCCCCCCC/C=C\CCCCCCCC(=O)O[C@H](CO)COP(=O)([O-])OCC[NH3+]
- 1-hexadecanoyl-N-(acetyl)-sphing-4-enine [1-O-palmitoyl-N-acetylsphingosine]: CHEBI:76077; formula C36H69NO4, charge 0; SMILES CCCCCCCCCCCCC/C=C/[C@@H](O)[C@H](COC(=O)CCCCCCCCCCCCCCC)NC(C)=O
Reaction SMILES (left to right): [H][C@@](COC(=O)CCCCCCCCCCCCCCC)(COP(=O)([O-])OCC[NH3+])OC(=O)CCCCCCC/C=C\CCCCCCCC.CCCCCCCCCCCCC/C=C/[C@@H](O)[C@H](CO)NC(C)=O>>CCCCCCCC/C=C\CCCCCCCC(=O)O[C@H](CO)COP(=O)([O-])OCC[NH3+].CCCCCCCCCCCCC/C=C/[C@@H](O)[C@H](COC(=O)CCCCCCCCCCCCCCC)NC(C)=O
Status: approved, chemically balanced.

Enzymes curated in Swiss-Prot (5 proteins, 5 organisms):
- Mus musculus (Mouse): Pla2g15, Lysosomal phospholipase A and acyltransferase (Q8VEB4; physiological direction left-to-right; experimental; PMID:16837646)
- Bos taurus (Bovine): PLA2G15, Lysosomal phospholipase A and acyltransferase (Q8WMP9; physiological direction left-to-right; by similarity)
- Canis lupus familiaris (Dog) (Canis familiaris): PLA2G15, Lysosomal phospholipase A and acyltransferase (Q6XPZ3; physiological direction left-to-right; by similarity)
- Homo sapiens (Human): PLA2G15, Lysosomal phospholipase A and acyltransferase (Q8NCC3; physiological direction left-to-right; by similarity)
- Rattus norvegicus (Rat): Pla2g15, Lysosomal phospholipase A and acyltransferase (Q675A5; physiological direction left-to-right; by similarity)

Literature: PMID:16837646

These participants make up RHEA:38827: 1-hexadecanoyl-2-(9Z-octadecenoyl)-sn-glycero-3-phosphoethanolamine + N-(acetyl)-sphing-4-enine = 2-(9Z-octadecenoyl)-sn-glycero-3-phosphoethanolamine + 1-hexadecanoyl-N-(acetyl)-sphing-4-enine
Specific form of: N-(acetyl)-sphing-4-enine + a 1,2-diacyl-sn-glycero-3-phosphoethanolamine = 1-O-acyl-N-(acetyl)-sphing-4-enine + a 2-acyl-sn-glycero-3-phosphoethanolamine (RHEA:44536)
